RutR regulon
Ralstonia eutropha H16, RegPrecise 3

Biological process: Pyrimidine utilization
Effector: Uracil
Regulator family: TetR
Regulator locus tag: H16_B1594
Regulog: RutR - Ralstonia
Regulator type: Transcription factor
Regulation mode: repressor (activator)
Size: 5 genes in 1 operons
Method: comparative genomics reconstruction; positions are relative to the first gene's start codon

Regulated operons:
Operon ribA2-PF07958-upp-rutR-codA
  Site: ACCTGACCATTTGGTCAGGA at -43 (score 7.3)
  ribA2 (H16_B1597): GTP cyclohydrolase II (EC 3.5.4.25 ) homolog
  PF07958 (H16_B1596): Conserved hypothetical protein
  upp (H16_B1595): Uracil phosphoribosyltransferase (EC 2.4.2.9)
  rutR (H16_B1594): Transcriptional regulator, TetR family
  codA (H16_B1593): Cytosine deaminase (EC 3.5.4.1)
